Bidkhori2012 - normal EGFR signalling (BioModels BIOMD0000000452) (part 2 of 2)

Organism: cellular organisms
Publication: PMID 23133538
Annotated as: GO:0007173

Bidkhori2012 - normal EGFR signalling
The paper describes and compares two models on EGFR signalling between normal and NSCLC cells. Moreover, it is shown that ERK (MAPK), STAT and Akt factor's activation pattern are different between normal and NSCLA models. This model corresponds to EGFR signalling in normal cells.
Created by The MathWorks, Inc. SimBiology tool, Version 3.3
This model is described in the article:
Modeling of tumor progression in NSCLC and intrinsic resistance to TKI in loss of PTEN expression.
Bidkhori G, Moeini A, Masoudi-Nejad A
PloS one [2012, 7(10):e48004]
Abstract:
EGFR signaling plays a very important role in NSCLC. It activates Ras/ERK, PI3K/Akt and STAT activation pathways. These are the main pathways for cell proliferation and survival. We have developed two mathematical models to relate to the different EGFR signaling in NSCLC and normal cells in the presence or absence of EGFR and PTEN mutations. The dynamics of downstream signaling pathways vary in the disease state and activation of some factors can be indicative of drug resistance. Our simulation denotes the effect of EGFR mutations and increased expression of certain factors in NSCLC EGFR signaling on each of the three pathways where levels of pERK, pSTAT and pAkt are increased. Over activation of ERK, Akt and STAT3 which are the main cell proliferation and survival factors act as promoting factors for tumor progression in NSCLC. In case of loss of PTEN, Akt activity level is considerably increased. Our simulation results show that in the presence of erlotinib, downstream factors i.e. pAkt, pSTAT3 and pERK are inhibited. However, in case of loss of PTEN expression in the presence of erlotinib, pAkt level would not decrease which demonstrates that these cells are resistant to erlotinib.

40. r52: Raf1active-pMEK => Raf1active + ppMEK
   modifier: Raf1active-pMEK
   rate = mw432640ec_11b9_484d_ba26_415538ab9a10 * mw12ba4000_d452_420c_be63_96d2848aca32
   with mw432640ec_11b9_484d_ba26_415538ab9a10 (k52) = 2.9
41. r53: ppMEK + ERK <=> ppMEK-ERK
   modifiers: ppMEK, ERK, ppMEK-ERK
   rate = mw11bb74b8_d908_46f0_ac4d_06e8dd1aa5ae * mwf816df4c_4593_4d23_990f_0d7c15ddde5d * mw7e23b961_186b_47a0_a8b5_5e9957766792 - mwb44117f5_20b2_495e_adf3_3467cd119fd6 * mwcedf8ecd_67bd_4b91_aa04_d58782dec2a4
   with mw11bb74b8_d908_46f0_ac4d_06e8dd1aa5ae (k53) = 3, mwb44117f5_20b2_495e_adf3_3467cd119fd6 (kr53) = 0.033
42. r54: ppMEK-ERK => ppMEK + pERK
   modifier: ppMEK-ERK
   rate = mwa4c71b8d_fb74_465b_b76e_cec4e4c95484 * mwcedf8ecd_67bd_4b91_aa04_d58782dec2a4
   with mwa4c71b8d_fb74_465b_b76e_cec4e4c95484 (k54) = 16
43. r55: ppMEK + pERK <=> ppMEK-pERK
   modifiers: ppMEK, pERK, ppMEK-pERK
   rate = mwc40b3165_cc16_4f78_86b5_e34f2731dcbb * mwf816df4c_4593_4d23_990f_0d7c15ddde5d * mwcc894c94_0ddf_42cc_913e_cdcc4d471d94 - mw8bff2fe0_b582_4020_8f05_83f14451b1c0 * mw6cb74b27_ffef_49bb_8ffb_622d552caa9e
   with mwc40b3165_cc16_4f78_86b5_e34f2731dcbb (k55) = 3, mw8bff2fe0_b582_4020_8f05_83f14451b1c0 (kr55) = 0.033
44. r56: ppMEK-pERK => ppMEK + ppERK
   modifier: ppMEK-pERK
   rate = mw3d07dc22_f821_49a5_9712_820ba9592353 * mw6cb74b27_ffef_49bb_8ffb_622d552caa9e
   with mw3d07dc22_f821_49a5_9712_820ba9592353 (k56) = 5.7
45. r57: Raf1active + Pase <=> Raf1active-Pase
   modifiers: Raf1active, Pase, Raf1active-Pase
   rate = mwa8f70790_9f44_4548_988e_49d13016d2f1 * mwaff92910_ed3d_40b9_a29c_e4866167e828 * mwbaaeb210_4806_4076_9d60_219f4ed945b6 - mwaad540b6_783e_4576_8862_ad522fd897db * mw19a33ad5_5ba4_46c7_84eb_c1287f02bcd5
   with mwa8f70790_9f44_4548_988e_49d13016d2f1 (k57) = 71.7, mwaad540b6_783e_4576_8862_ad522fd897db (kr57) = 0.2
46. r58: Raf1active-Pase => Raf1 + Pase
   modifier: Raf1active-Pase
   rate = mwfbc395b5_05b8_4e27_9696_c3ba52edaf74 * mw19a33ad5_5ba4_46c7_84eb_c1287f02bcd5
   with mwfbc395b5_05b8_4e27_9696_c3ba52edaf74 (k58) = 1
47. r59: ppMEK + Pase2 <=> ppMEK-Pase2
   modifiers: ppMEK, Pase2, ppMEK-Pase2
   rate = mwc489f472_68ce_44e7_aad1_f8d2f6dda4ff * mwf816df4c_4593_4d23_990f_0d7c15ddde5d * mwf9e2a044_7774_400b_a74e_a111b4a21f30 - mw56f1bdc0_66fd_47c0_806a_beeaf123e2f2 * mwcb572fe2_c3ac_40e7_8141_da7d55fce18a
   with mwc489f472_68ce_44e7_aad1_f8d2f6dda4ff (k59) = 14.3, mw56f1bdc0_66fd_47c0_806a_beeaf123e2f2 (kr59) = 0.8
48. r60: ppMEK-Pase2 => pMEK + Pase2
   modifier: ppMEK-Pase2
   rate = mwa17c895f_29d8_4977_a99f_cf9bf6216785 * mwcb572fe2_c3ac_40e7_8141_da7d55fce18a
   with mwa17c895f_29d8_4977_a99f_cf9bf6216785 (k60) = 0.058
49. r61: pMEK + Pase2 <=> pMEK-Pase2
   modifiers: pMEK, Pase2, pMEK-Pase2
   rate = mwafd23622_952d_44b3_a437_4aa12422add7 * mw9b25f809_18a1_4c14_8f4b_cf18e6d93c28 * mwf9e2a044_7774_400b_a74e_a111b4a21f30 - mw9d9a7d08_b19a_44f1_a806_151597049345 * mwa0acc0ac_5fac_4a42_a3be_e36db44994b0
   with mwafd23622_952d_44b3_a437_4aa12422add7 (k61) = 0.25, mw9d9a7d08_b19a_44f1_a806_151597049345 (kr61) = 0.5
50. r62: pMEK-Pase2 => MEK + Pase2
   modifier: pMEK-Pase2
   rate = mwac85fd83_4e73_43f1_9c42_01773349d50f * mwa0acc0ac_5fac_4a42_a3be_e36db44994b0
   with mwac85fd83_4e73_43f1_9c42_01773349d50f (k62) = 0.058
51. r63: ppERK + Pase3 <=> ppERK-Pase3
   modifiers: ppERK, Pase3, ppERK-Pase3
   rate = mwd23d026b_c5b7_4742_aab9_b9beb18ec9bc * mwd784228d_0cb5_468a_ac70_02d8f04b3d9c * mwd087f76b_65dc_47f1_ba21_c43774457686 - mwf4c4d7a7_1498_4f6c_9d72_cd5cb012146c * mwa7e3103a_6394_472c_b0f4_8ed527f68604
   with mwd23d026b_c5b7_4742_aab9_b9beb18ec9bc (k63) = 7, mwf4c4d7a7_1498_4f6c_9d72_cd5cb012146c (kr63) = 0.6
52. r64: ppERK-Pase3 => pERK + Pase3
   modifier: ppERK-Pase3
   rate = mwe3e5abe4_9f92_43eb_92e4_cea771f5bf14 * mwa7e3103a_6394_472c_b0f4_8ed527f68604
   with mwe3e5abe4_9f92_43eb_92e4_cea771f5bf14 (k64) = 0.27
53. r66: pERK-Pase3 => ERK + Pase3
   modifier: pERK-Pase3
   rate = mwa617804d_95cc_4197_a39b_264a2c66b5a3 * mw35f5adaa_d1c0_433c_817d_76e317f4cb15
   with mwa617804d_95cc_4197_a39b_264a2c66b5a3 (k66) = 0.3
54. r65: pERK + Pase3 <=> pERK-Pase3
   modifiers: pERK, Pase3, pERK-Pase3
   rate = mw254868f8_c9fb_493c_bc1d_807cc83c18e6 * mwcc894c94_0ddf_42cc_913e_cdcc4d471d94 * mwd087f76b_65dc_47f1_ba21_c43774457686 - mw78a41659_4abc_4614_9e83_38cbfe1c5262 * mw35f5adaa_d1c0_433c_817d_76e317f4cb15
   with mw254868f8_c9fb_493c_bc1d_807cc83c18e6 (k65) = 5, mw78a41659_4abc_4614_9e83_38cbfe1c5262 (kr65) = 0.5
55. r67: ppERK + pEGF-EGFR2-pShc-Grb2-SOS <=> ppERK-pEGF-EGFR2-pShc-Grb2-SOS
   modifiers: ppERK, pEGF-EGFR2-pShc-Grb2-SOS, ppERK-pEGF-EGFR2-pShc-Grb2-SOS
   rate = mwbc2119ce_ade3_4e2a_a3bc_a29cd77adf72 * mwd784228d_0cb5_468a_ac70_02d8f04b3d9c * mwfbda4e09_0cbb_49bc_ae69_f88b7a79ed21 - mw54b0e5e9_710f_438e_a8d3_749c594667bc * mw5babe3d5_a9af_4dfd_ac01_35474ef64af2
   with mwbc2119ce_ade3_4e2a_a3bc_a29cd77adf72 (k67) = 8.898, mw54b0e5e9_710f_438e_a8d3_749c594667bc (kr67) = 1
56. r68: ppERK-pEGF-EGFR2-pShc-Grb2-SOS => ppERK + pEGF-EGFR2 + pShc + Grb2 + pSOS
   modifier: ppERK-pEGF-EGFR2-pShc-Grb2-SOS
   rate = mw1ddaf9f4_dcab_4dc2_a6fa_5ce85b9d7a3a * mw5babe3d5_a9af_4dfd_ac01_35474ef64af2
   with mw1ddaf9f4_dcab_4dc2_a6fa_5ce85b9d7a3a (k68) = 0.0426
57. r69: ppERK + pEGF-EGFR2-Grb2-SOS <=> ppERK-pEGF-EGFR2-Grb2-SOS
   modifiers: ppERK, pEGF-EGFR2-Grb2-SOS, ppERK-pEGF-EGFR2-Grb2-SOS
   rate = mw60892818_7ef4_4f65_8003_9700a708c66c * mwd784228d_0cb5_468a_ac70_02d8f04b3d9c * mwf8cc7834_bf4f_4ccd_8235_d0890badf0f6 - mw6843d346_6e9f_43d5_97f6_1059f164aa16 * mw31261227_9cd6_4059_a0bb_04dbf4888080
   with mw60892818_7ef4_4f65_8003_9700a708c66c (k69) = 8.898, mw6843d346_6e9f_43d5_97f6_1059f164aa16 (kr69) = 1
58. r70: ppERK-pEGF-EGFR2-Grb2-SOS => ppERK + pEGF-EGFR2 + Grb2 + pSOS
   modifier: ppERK-pEGF-EGFR2-Grb2-SOS
   rate = mwdaa378da_64fe_4ea4_b79d_c25733837b9f * mw31261227_9cd6_4059_a0bb_04dbf4888080
   with mwdaa378da_64fe_4ea4_b79d_c25733837b9f (k70) = 0.0426
59. r71: pSOS => SOS
   modifier: pSOS
   rate = mw3f5e2165_9bb6_4ac3_992e_50943dd2ea05 * mw31ac308f_da36_4f73_830f_67f3e5b945d9
   with mw3f5e2165_9bb6_4ac3_992e_50943dd2ea05 (k71) = 0.002
60. r72: ProEGFR => EGFR
   modifier: ProEGFR
   rate = mwe49ede89_014e_40f2_acfd_0d1a0cd11fe7 * mw0a0ca6ba_cb28_44c7_a0c0_1593cb720966
   with mwe49ede89_014e_40f2_acfd_0d1a0cd11fe7 (k72) = 0.005
61. r73: pEGF-EGFR2-pShc-Grb2-SOS + cbl <=> pEGF-EGFR2-pShc-Grb2-SOS-cbl
   modifiers: pEGF-EGFR2-pShc-Grb2-SOS, cbl, pEGF-EGFR2-pShc-Grb2-SOS-cbl
   rate = mw90873203_7a5d_4fca_a789_5e989ff0c999 * mwfbda4e09_0cbb_49bc_ae69_f88b7a79ed21 * mw19122f7d_f92e_4dc0_922f_6b681db65b0b - mw92d81b3b_fa59_4637_8540_8cb8482490d9 * mwb1bc2058_e6d8_4680_9e6c_d27bb366cde0
   with mw90873203_7a5d_4fca_a789_5e989ff0c999 (k73) = 0.5, mw92d81b3b_fa59_4637_8540_8cb8482490d9 (k73r) = 0.005
62. r74: pEGF-EGFR2-pShc-Grb2-SOS-cbl + EPn <=> pEGF-EGFR2-pShc-Grb2-SOS-cbl-EPn
   modifiers: pEGF-EGFR2-pShc-Grb2-SOS-cbl, EPn, pEGF-EGFR2-pShc-Grb2-SOS-cbl-EPn
   rate = mwcc2a950d_261b_4fd7_9c08_9f3c194ba09d * mwb1bc2058_e6d8_4680_9e6c_d27bb366cde0 * mwb2366216_0b3c_4f28_8303_fec92c68dd57 - mw1351daea_68be_404a_b7b0_105920ff3371 * mw06b8aada_c92a_48eb_8ee7_af3778cfe62f
   with mwcc2a950d_261b_4fd7_9c08_9f3c194ba09d (k74) = 5, mw1351daea_68be_404a_b7b0_105920ff3371 (k74r) = 0.1
63. r75: pEGF-EGFR2-pShc-Grb2-SOS-cbl-EPn => cbl + Grb2-SOS + EPn + pShc
   modifier: pEGF-EGFR2-pShc-Grb2-SOS-cbl-EPn
   rate = mwc6b3c76f_af7b_488c_8751_28f1d9ab90a1 * mw06b8aada_c92a_48eb_8ee7_af3778cfe62f
   with mwc6b3c76f_af7b_488c_8751_28f1d9ab90a1 (k75) = 0.001
64. r76: pEGF-EGFR2-Grb2-SOS + cbl <=> pEGF-EGFR2-Grb2-SOS-cbl
   modifiers: pEGF-EGFR2-Grb2-SOS, cbl, pEGF-EGFR2-Grb2-SOS-cbl
   rate = mwf9c81339_e73a_45b5_a714_0854b718d44f * mwf8cc7834_bf4f_4ccd_8235_d0890badf0f6 * mw19122f7d_f92e_4dc0_922f_6b681db65b0b - mw587125c7_6092_4627_9cdd_2415b77a8307 * mw481cd12b_61ba_44e5_93bf_8b88c6c4a4e7
   with mwf9c81339_e73a_45b5_a714_0854b718d44f (k76) = 0.5, mw587125c7_6092_4627_9cdd_2415b77a8307 (k76r) = 0.005
65. r77: pEGF-EGFR2-Grb2-SOS-cbl + EPn <=> pEGF-EGFR2-Grb2-SOS-cbl-EPn
   modifiers: pEGF-EGFR2-Grb2-SOS-cbl, EPn, pEGF-EGFR2-Grb2-SOS-cbl-EPn
   rate = mwa575cf96_3d57_4222_ac71_bd17006ef035 * mw481cd12b_61ba_44e5_93bf_8b88c6c4a4e7 * mwb2366216_0b3c_4f28_8303_fec92c68dd57 - mwf7658bc6_acb6_411e_ae2c_9d8de7738d5f * mw1d5948e7_5504_4224_9d71_227911b4f1ee
   with mwa575cf96_3d57_4222_ac71_bd17006ef035 (k77) = 5, mwf7658bc6_acb6_411e_ae2c_9d8de7738d5f (k77r) = 0.1
66. r78: pEGF-EGFR2-Grb2-SOS-cbl-EPn => cbl + Grb2-SOS + EPn
   modifier: pEGF-EGFR2-Grb2-SOS-cbl-EPn
   rate = mwa137184a_0eb0_4bcb_971c_8e19231b2c07 * mw1d5948e7_5504_4224_9d71_227911b4f1ee
   with mwa137184a_0eb0_4bcb_971c_8e19231b2c07 (k78) = 0.001
67. r79: pEGF-EGFR2 + cbl <=> pEGF-EGFR2-cbl
   modifiers: pEGF-EGFR2, cbl, pEGF-EGFR2-cbl
   rate = mwfa680314_051c_4b10_afc9_7e7fbee49e3f * mwbfcf6773_1915_432c_b1d2_1f246094cc74 * mw19122f7d_f92e_4dc0_922f_6b681db65b0b - mw97b9ab43_02ae_4e42_a524_6b781633a255 * mwec1b368b_8f73_47eb_9636_9956389836eb
   with mwfa680314_051c_4b10_afc9_7e7fbee49e3f (k79) = 0.5, mw97b9ab43_02ae_4e42_a524_6b781633a255 (k79r) = 0.005
68. r80: pEGF-EGFR2-cbl + EPn <=> pEGF-EGFR2-cbl-EPn
   modifiers: pEGF-EGFR2-cbl, EPn, pEGF-EGFR2-cbl-EPn
   rate = mwcc0d3fcd_9b9e_4390_b588_e57b57d89d22 * mwec1b368b_8f73_47eb_9636_9956389836eb * mwb2366216_0b3c_4f28_8303_fec92c68dd57 - mw56f1be7e_e303_4a72_be17_5bd08e3eb1f2 * mwa455ec7e_1a12_4659_95a2_a5695d09ca60
   with mwcc0d3fcd_9b9e_4390_b588_e57b57d89d22 (k80) = 5, mw56f1be7e_e303_4a72_be17_5bd08e3eb1f2 (kr80) = 0.1
69. r81: pEGF-EGFR2-cbl-EPn => cbl + EPn
   modifier: pEGF-EGFR2-cbl-EPn
   rate = mw1decb177_5075_41f3_a348_ca13b8f4497e * mwa455ec7e_1a12_4659_95a2_a5695d09ca60
   with mw1decb177_5075_41f3_a348_ca13b8f4497e (k81) = 0.001
70. r82: pEGF-EGFR2 + PI3K <=> pEGF-EGFR2-PI3K
   modifiers: pEGF-EGFR2, PI3K, pEGF-EGFR2-PI3K
   rate = mw001b8124_b461_482a_8c8e_30bffc6718f7 * mwbfcf6773_1915_432c_b1d2_1f246094cc74 * mw2ba1db9a_4483_44fa_a3a2_b4a5ea66898c - mw40eca7d6_80b2_4926_9c2f_330422db0814 * mw0dc4e5eb_4366_4799_bebc_cfcffe5c06f5
   with mw001b8124_b461_482a_8c8e_30bffc6718f7 (k82) = 14, mw40eca7d6_80b2_4926_9c2f_330422db0814 (kr82) = 0.1743
71. r83: pEGF-EGFR2-PI3K <=> pEGF-EGFR2-pPI3K
   modifiers: pEGF-EGFR2-PI3K, pEGF-EGFR2-pPI3K
   rate = mwf3d00ca5_89dc_4693_92ec_a47db8150144 * mw0dc4e5eb_4366_4799_bebc_cfcffe5c06f5 - mw91a84697_3231_4fa6_b6ff_d69ee86056dc * mw1e591998_65c0_484e_8a3b_537a38d94de1
   with mwf3d00ca5_89dc_4693_92ec_a47db8150144 (k83) = 33.72, mw91a84697_3231_4fa6_b6ff_d69ee86056dc (kr83) = 0.0003372
72. r84: pEGF-EGFR2-PI3K <=> pEGF-EGFR2 + pPI3K
   modifiers: pEGF-EGFR2-PI3K, pEGF-EGFR2, pPI3K
   rate = mw901b5284_bdae_4040_b77d_10f1ec267f06 * mw0dc4e5eb_4366_4799_bebc_cfcffe5c06f5 - mw94cadd24_0432_4f89_a6fc_96cb0475c44e * mwbfcf6773_1915_432c_b1d2_1f246094cc74 * mw78e207c4_4faf_4b48_8e22_1ee666e9cc4c
   with mw901b5284_bdae_4040_b77d_10f1ec267f06 (k84) = 0.09, mw94cadd24_0432_4f89_a6fc_96cb0475c44e (kr84) = 0.1764
73. r85: TP4 + pPI3K <=> TP4-pPI3K
   modifiers: TP4, pPI3K, TP4-pPI3K
   rate = mw688106ee_719d_4995_b1a0_faeefdb0af5a * mwfc4a9c3d_3ebb_4033_8b7d_f4d7613d2078 * mw78e207c4_4faf_4b48_8e22_1ee666e9cc4c - mw85c8ff7d_8d7c_4403_8a58_4996a3e6ac28 * mwbd6bb050_89bd_41df_8cea_d2e1fb77bafe
   with mw688106ee_719d_4995_b1a0_faeefdb0af5a (k85) = 1, mw85c8ff7d_8d7c_4403_8a58_4996a3e6ac28 (kr85) = 0.038
74. r86: TP4-pPI3K => TP4-PI3K
   modifier: TP4-pPI3K
   rate = mw4f6f44d9_408e_49b2_bedf_d34b2448725e * mwbd6bb050_89bd_41df_8cea_d2e1fb77bafe
   with mw4f6f44d9_408e_49b2_bedf_d34b2448725e (k86) = 0.595
75. r87: TP4-PI3K <=> TP4 + PI3K
   modifiers: TP4-PI3K, TP4, PI3K
   rate = mwd3e2533f_8d57_407c_834d_e0dde30b7f4a * mw7033dfd6_53c5_433b_a132_f8cb34dea20f - mwbd416b7b_f9b6_4464_b9e8_be4ac001d13d * mwfc4a9c3d_3ebb_4033_8b7d_f4d7613d2078 * mw2ba1db9a_4483_44fa_a3a2_b4a5ea66898c
   with mwd3e2533f_8d57_407c_834d_e0dde30b7f4a (k87) = 4.7e-06, mwbd416b7b_f9b6_4464_b9e8_be4ac001d13d (kr87) = 2.297e-06
76. r88: pPI3K + PIP2 <=> pPI3K-PIP2
   modifiers: pPI3K, PIP2, pPI3K-PIP2
   rate = mw64664eb9_353a_4f1d_a8dc_e22bcb06e2c2 * mw78e207c4_4faf_4b48_8e22_1ee666e9cc4c * mwb561d9f3_a9ed_4bdb_8d40_87be5cc3237a - mw0573df9d_f365_40b7_83d4_3846a05aefdc * mw014cc419_b720_4b90_9192_2ec6e706c87d
   with mw64664eb9_353a_4f1d_a8dc_e22bcb06e2c2 (k88) = 25, mw0573df9d_f365_40b7_83d4_3846a05aefdc (kr88) = 3.5
77. r89: pPI3K-PIP2 => pPI3K + PIP3
   modifier: pPI3K-PIP2
   rate = mw134431c3_e8e5_4375_89a0_2c51a03d65dd * mw014cc419_b720_4b90_9192_2ec6e706c87d
   with mw134431c3_e8e5_4375_89a0_2c51a03d65dd (k89) = 25
78. r90: Akt + PIP3 <=> Aktm
   modifiers: Akt, PIP3, Aktm
   rate = mw22510791_ef7e_4373_907c_9eecbc8adda7 * mwcef73e0e_d195_4077_ae71_723664ee1602 * mwd7f41594_8377_4e2e_9528_45d5a82ffdb4 - mwf59d397b_cfee_4a84_9279_134cc951db8c * mw62bf5275_ce02_4e86_b3b6_3f87a335e1de
   with mw22510791_ef7e_4373_907c_9eecbc8adda7 (k90) = 10, mwf59d397b_cfee_4a84_9279_134cc951db8c (kr90) = 3
79. r91: Aktm + PDK1 <=> Aktm-PDK1
   modifiers: Aktm, PDK1, Aktm-PDK1
   rate = mwe2aded94_f2b5_4513_8670_71a86abf7968 * mw62bf5275_ce02_4e86_b3b6_3f87a335e1de * mw6e01967b_3e2a_433d_bec6_9f9cf3ba243c - mw8d6eacb6_7184_4564_8cde_53e93add2146 * mw6353aa36_d4a4_4254_8a1f_1f7f571d4233
   with mwe2aded94_f2b5_4513_8670_71a86abf7968 (k91) = 10, mw8d6eacb6_7184_4564_8cde_53e93add2146 (kr91) = 1
80. r92: Aktm-PDK1 => pAktm-PDK1
   modifier: Aktm-PDK1
   rate = mw3c3648cb_6d56_4d9d_be47_129483778fd6 * mw6353aa36_d4a4_4254_8a1f_1f7f571d4233
   with mw3c3648cb_6d56_4d9d_be47_129483778fd6 (k92) = 10
81. r93: pAktm-PDK1 <=> pAktm + PDK1
   modifiers: pAktm-PDK1, pAktm, PDK1
   rate = mw98405e53_330b_4a64_a700_a62bb3f21426 * mwc1935afc_56b1_4a87_923c_ae6d82455d80 - mw11f8de84_6639_486d_bf17_8f7021f54b66 * mw3d81860d_d786_4fcc_b8bb_64f1a2d7739d * mw6e01967b_3e2a_433d_bec6_9f9cf3ba243c
   with mw98405e53_330b_4a64_a700_a62bb3f21426 (k93) = 0.1, mw11f8de84_6639_486d_bf17_8f7021f54b66 (kr93) = 0.005
82. r94: pAktm <=> pAkt + PIP3
   modifiers: pAktm, pAkt, PIP3
   rate = mw65e1222f_39ad_4a29_ae76_04b7d591af38 * mw3d81860d_d786_4fcc_b8bb_64f1a2d7739d - mw11e520e6_b1f1_4802_af71_92a2bd9cb644 * mw16796ffe_4764_4a9f_942e_149f42c1cd28 * mwd7f41594_8377_4e2e_9528_45d5a82ffdb4
   with mw65e1222f_39ad_4a29_ae76_04b7d591af38 (k94) = 1, mw11e520e6_b1f1_4802_af71_92a2bd9cb644 (kr94) = 0.001
83. r95: pAkt-Takt => Akt-Takt
   modifier: pAkt-Takt
   rate = mw6a4e035b_11a7_4155_9a78_cfba13631cb1 * mwa6e82fc9_a0ce_461c_93c8_17f3c807c1a1
   with mw6a4e035b_11a7_4155_9a78_cfba13631cb1 (k95) = 0.05
84. r96: Akt-Takt <=> Akt + Takt
   modifiers: Akt-Takt, Akt, Takt
   rate = mw6eebbe41_cf28_46e8_930c_26f50e08d602 * mw236a3250_4c96_4f6e_b94c_ab3d12852801 - mw751c2663_d807_482f_991b_c8032cb6d996 * mwcef73e0e_d195_4077_ae71_723664ee1602 * mw11a8b702_b8ac_4513_b4aa_063e51089812
   with mw6eebbe41_cf28_46e8_930c_26f50e08d602 (k96) = 0.001, mw751c2663_d807_482f_991b_c8032cb6d996 (kr96) = 0.001
85. r97: pAkt + Takt <=> pAkt-Takt
   modifiers: pAkt, Takt, pAkt-Takt
   rate = mwd2d0b340_bbdb_40bd_9eac_992a2a402b94 * mw16796ffe_4764_4a9f_942e_149f42c1cd28 * mw11a8b702_b8ac_4513_b4aa_063e51089812 - mwb1b46773_a218_4f99_a000_a98fbc1275d7 * mwa6e82fc9_a0ce_461c_93c8_17f3c807c1a1
   with mwd2d0b340_bbdb_40bd_9eac_992a2a402b94 (k97) = 10, mwb1b46773_a218_4f99_a000_a98fbc1275d7 (kr97) = 1
86. r98: pAktm + Takt <=> pAktm-Takt
   modifiers: pAktm, Takt, pAktm-Takt
   rate = mw193f2553_1ab3_4b07_9b4b_201ee9e08c96 * mw3d81860d_d786_4fcc_b8bb_64f1a2d7739d * mw11a8b702_b8ac_4513_b4aa_063e51089812 - mwb7292ff5_dd13_41aa_b9b8_2c0c75d35fb1 * mw1a0cb97a_b657_430b_963c_92217f643081
   with mw193f2553_1ab3_4b07_9b4b_201ee9e08c96 (k98) = 10, mwb7292ff5_dd13_41aa_b9b8_2c0c75d35fb1 (kr98) = 1
87. r99: pAktm-Takt => Aktm-Takt
   modifier: pAktm-Takt
   rate = mwf4069175_b898_4633_ac1e_20f44431c36a * mw1a0cb97a_b657_430b_963c_92217f643081
   with mwf4069175_b898_4633_ac1e_20f44431c36a (k99) = 0.05
88. r100: Aktm-Takt <=> Aktm + Takt
   modifiers: Aktm-Takt, Aktm, Takt
   rate = mw6d852e8c_c64a_4926_80c4_781a9c04b20e * mw9b937ca3_0d82_46d5_8f5a_0f9701002797 - mw4d614bfc_3e20_450e_8890_6326afd0a0d7 * mw62bf5275_ce02_4e86_b3b6_3f87a335e1de * mw11a8b702_b8ac_4513_b4aa_063e51089812
   with mw6d852e8c_c64a_4926_80c4_781a9c04b20e (k100) = 0.001, mw4d614bfc_3e20_450e_8890_6326afd0a0d7 (kr100) = 0.001
89. r101: pAktm-PDK1 + Takt <=> pAktm-PDK1-Takt
   modifiers: pAktm-PDK1, Takt, pAktm-PDK1-Takt
   rate = mw3676a900_b098_4a74_a511_e15984ca0cd2 * mwc1935afc_56b1_4a87_923c_ae6d82455d80 * mw11a8b702_b8ac_4513_b4aa_063e51089812 - mwf68a0726_94b5_4be1_933f_1ac48053601d * mw57a44eb0_ace7_4294_905a_219e87d3c281
   with mw3676a900_b098_4a74_a511_e15984ca0cd2 (k101) = 10, mwf68a0726_94b5_4be1_933f_1ac48053601d (kr101) = 1
90. r102: pAktm-PDK1-Takt => Aktm-PDK1-Takt
   modifier: pAktm-PDK1-Takt
   rate = mwb4f0353c_d140_44cc_ab75_566fcc2909c5 * mw57a44eb0_ace7_4294_905a_219e87d3c281
   with mwb4f0353c_d140_44cc_ab75_566fcc2909c5 (k102) = 0.05
91. r103: Aktm-PDK1-Takt <=> Aktm-PDK1 + Takt
   modifiers: Aktm-PDK1-Takt, Aktm-PDK1, Takt
   rate = mw6165953d_ce44_4b21_a18a_c401c04993f1 * mwd746a5d5_5e65_4a4c_9f84_0e4a3cb7d2fc - mw99a30aef_212a_4577_bcfd_8c5764057cca * mw6353aa36_d4a4_4254_8a1f_1f7f571d4233 * mw11a8b702_b8ac_4513_b4aa_063e51089812
   with mw6165953d_ce44_4b21_a18a_c401c04993f1 (k103) = 0.001, mw99a30aef_212a_4577_bcfd_8c5764057cca (kr103) = 0.001
92. r104: Raf1active => pRaf1active
   modifiers: pAkt_total (raises the rate), Raf1active
   rate = mw94b0216f_3353_4b36_b9b7_fd34a0510b08 * mwa6994523_5d45_4000_af0c_3e94073bf183 * mwaff92910_ed3d_40b9_a29c_e4866167e828 / (mw2034bbe7_27cc_410c_9870_1f8a5986dfa5 + mwaff92910_ed3d_40b9_a29c_e4866167e828)
   with mw94b0216f_3353_4b36_b9b7_fd34a0510b08 (Kon) = 0.1, mw2034bbe7_27cc_410c_9870_1f8a5986dfa5 (Km) = 0.2
93. r105: pRaf1active => Raf1active
   modifier: pRaf1active
   rate = mw0cea56f3_1cdb_410e_a5a4_f3635ba5c94b * mwdf92bdc0_f426_45b0_9ad0_876521f41312
   with mw0cea56f3_1cdb_410e_a5a4_f3635ba5c94b (k105) = 1
94. 106: pEGF-EGFR2 + STAT3c <=> pEGF-EGFR2-STAT3c
   modifiers: pEGF-EGFR2, STAT3c, pEGF-EGFR2-STAT3c
   rate = mw50a0e884_a88c_46a7_b985_788868bc1029 * mwbfcf6773_1915_432c_b1d2_1f246094cc74 * mw13abe2a6_9905_40e5_8c23_3fc8834b572a - mw2c88e0e2_e9c3_4e4c_bb2e_b0cd1f6420f4 * mw2fd710a6_7fe2_4484_bca6_59c187bade8b
   with mw50a0e884_a88c_46a7_b985_788868bc1029 (k106) = 5.5, mw2c88e0e2_e9c3_4e4c_bb2e_b0cd1f6420f4 (k106r) = 11.74
95. 107: pEGF-EGFR2-STAT3c => pEGF-EGFR2 + pSTAT3c
   modifier: pEGF-EGFR2-STAT3c
   rate = mw95e2190d_8e39_419b_ad26_7cc141f7b87b * mw2fd710a6_7fe2_4484_bca6_59c187bade8b
   with mw95e2190d_8e39_419b_ad26_7cc141f7b87b (K107) = 0.4
96. 108: pEGF-EGFR2 + pSTAT3c <=> pEGF-EGFR2-pSTAT3c
   modifiers: pEGF-EGFR2, pSTAT3c, pEGF-EGFR2-pSTAT3c
   rate = mw76d68ace_272d_4178_bba2_74dfdf260c70 * mwbfcf6773_1915_432c_b1d2_1f246094cc74 * mwb6a9aa2c_62e7_410f_9c33_dbe36dfcc4af - mwe37b936f_7781_4a01_b59b_96bd7db0c49e * mw341082a0_8017_4cc7_9d00_b1211a196072
   with mw76d68ace_272d_4178_bba2_74dfdf260c70 (K108) = 5, mwe37b936f_7781_4a01_b59b_96bd7db0c49e (K108r) = 0.5
97. 109: pSTAT3c + PP1 <=> pSTAT3c-PP1
   modifiers: pSTAT3c, PP1, pSTAT3c-PP1
   rate = mwb6701ead_d3f2_4eb3_8b08_341cea49a4b2 * mwb6a9aa2c_62e7_410f_9c33_dbe36dfcc4af * mwcea1f1c1_2f85_4af1_98ea_ef14cf580c09 - mwa5016035_3f9f_44fc_9f69_1d7a0155eb36 * mwdc34472c_a6f9_4002_951d_e0e8da64eb42
   with mwb6701ead_d3f2_4eb3_8b08_341cea49a4b2 (k109) = 1, mwa5016035_3f9f_44fc_9f69_1d7a0155eb36 (k109r) = 0.2
98. 110: pSTAT3c-PP1 => STAT3c + PP1
   modifier: pSTAT3c-PP1
   rate = mw26164d03_adda_4a21_b5ac_59e1d5a8d8ab * mwdc34472c_a6f9_4002_951d_e0e8da64eb42
   with mw26164d03_adda_4a21_b5ac_59e1d5a8d8ab (k110) = 0.003
99. 111: pSTAT3c + pSTAT3c <=> pSTAT3c-pSTAT3c
   modifiers: pSTAT3c, pSTAT3c-pSTAT3c
   rate = mw9fe16c2b_7271_4e4f_b6de_c149721a3198 * mwb6a9aa2c_62e7_410f_9c33_dbe36dfcc4af * mwb6a9aa2c_62e7_410f_9c33_dbe36dfcc4af - mw74ea5b55_ead0_4b6f_8da0_fd1dcf7e231d * mw4f575c55_7dff_45d7_94ad_cda9621d5b63
   with mw9fe16c2b_7271_4e4f_b6de_c149721a3198 (k111) = 20, mw74ea5b55_ead0_4b6f_8da0_fd1dcf7e231d (k111r) = 0.1
100. 112: pSTAT3c-pSTAT3c + PP1 <=> pSTAT3c-pSTAT3c-PP1
   modifiers: pSTAT3c-pSTAT3c, PP1, pSTAT3c-pSTAT3c-PP1
   rate = mw8cbe6595_6f16_4704_afe2_0dd043a175fa * mw4f575c55_7dff_45d7_94ad_cda9621d5b63 * mwcea1f1c1_2f85_4af1_98ea_ef14cf580c09 - mw21d22acd_ddd4_4794_9700_52201984f75b * mw472d5cb9_120e_4f60_bbae_1ae2552837dd
   with mw8cbe6595_6f16_4704_afe2_0dd043a175fa (k112) = 1, mw21d22acd_ddd4_4794_9700_52201984f75b (k112r) = 0.2
101. 113: pSTAT3c-pSTAT3c-PP1 => STAT3c-pSTAT3c + PP1
   modifier: pSTAT3c-pSTAT3c-PP1
   rate = mw81384973_14a0_4498_ab21_f70666d46d7f * mw472d5cb9_120e_4f60_bbae_1ae2552837dd
   with mw81384973_14a0_4498_ab21_f70666d46d7f (k113) = 0.003
102. 114: STAT3c + pSTAT3c <=> STAT3c-pSTAT3c
   modifiers: STAT3c, pSTAT3c, STAT3c-pSTAT3c
   rate = mw9f1a7f64_0b37_42df_9dd5_e1a44efdcbba * mw13abe2a6_9905_40e5_8c23_3fc8834b572a * mwb6a9aa2c_62e7_410f_9c33_dbe36dfcc4af - mw366e6f17_4081_4cdc_9fa5_0aeb354d692c * mwd2c465fb_eea7_499a_8ea4_f318a64cb9ee
   with mw9f1a7f64_0b37_42df_9dd5_e1a44efdcbba (k114) = 0.0002, mw366e6f17_4081_4cdc_9fa5_0aeb354d692c (k114r) = 0.2
103. 115: pSTAT3c-pSTAT3c => pSTAT3n-pSTAT3n
   modifier: pSTAT3c-pSTAT3c
   rate = mw1df2caba_8e41_4fe5_a1b5_7777eb98ed1c * mw4f575c55_7dff_45d7_94ad_cda9621d5b63
   with mw1df2caba_8e41_4fe5_a1b5_7777eb98ed1c (k115) = 0.005
104. 116: pSTAT3n + pSTAT3n <=> pSTAT3n-pSTAT3n
   modifiers: pSTAT3n, pSTAT3n-pSTAT3n
   rate = mw5a798f7a_b4eb_4a27_b413_4ff3956b90e9 * mwe3fd7f65_b0d1_44d9_b6f3_d2f7d332f664 * mwe3fd7f65_b0d1_44d9_b6f3_d2f7d332f664 - mw54178365_18c1_47e0_94ee_6b96582c52ef * mw4110f531_7513_4786_8896_7c9d969ff558
   with mw5a798f7a_b4eb_4a27_b413_4ff3956b90e9 (k116) = 20, mw54178365_18c1_47e0_94ee_6b96582c52ef (k116r) = 0.1
105. 117: pSTAT3n-pSTAT3n + PP2 <=> pSTAT3n-pSTAT3n-PP2
   modifiers: pSTAT3n-pSTAT3n, PP2, pSTAT3n-pSTAT3n-PP2
   rate = mw1ff4e75e_fce5_4a7a_907b_05df4981f80b * mw4110f531_7513_4786_8896_7c9d969ff558 * mw0e1be972_fded_4bff_a93d_091ec942485f - mw8b269d52_eda9_4dd1_8616_ebcf29c971fa * mw0facb8f2_95cf_4ddf_a959_b24ba64f320b
   with mw1ff4e75e_fce5_4a7a_907b_05df4981f80b (k117) = 1, mw8b269d52_eda9_4dd1_8616_ebcf29c971fa (k117r) = 0.2
106. 118: pSTAT3n-pSTAT3n-PP2 => STAT3n-pSTAT3n + PP2
   modifier: pSTAT3n-pSTAT3n-PP2
   rate = mw90b25c4b_ad1a_4ee5_ae20_c60451484516 * mw0facb8f2_95cf_4ddf_a959_b24ba64f320b
   with mw90b25c4b_ad1a_4ee5_ae20_c60451484516 (k118) = 0.005
107. 119: STAT3n + pSTAT3n <=> STAT3n-pSTAT3n
   modifiers: STAT3n, pSTAT3n, STAT3n-pSTAT3n
   rate = mwa0806e7a_a90d_4187_9c37_6d9ea569a447 * mw960bddeb_e567_46dd_b2f3_ed5e6a5c7972 * mwe3fd7f65_b0d1_44d9_b6f3_d2f7d332f664 - mw95cb9071_56e2_447d_b7c7_59ac96baa623 * mw9686f53e_d343_45fd_b441_9c992219546a
   with mwa0806e7a_a90d_4187_9c37_6d9ea569a447 (k119) = 0.0002, mw95cb9071_56e2_447d_b7c7_59ac96baa623 (k119r) = 0.2
108. 120: pSTAT3n + PP2 <=> pSTAT3n-PP2
   modifiers: pSTAT3n, PP2, pSTAT3n-PP2
   rate = mwba545ecf_c7d4_4a6c_8c47_9e91f052d5a9 * mwe3fd7f65_b0d1_44d9_b6f3_d2f7d332f664 * mw0e1be972_fded_4bff_a93d_091ec942485f - mw01c5ceef_57a1_4baa_b2cd_fd39e9588a10 * mw8c85ff7f_6368_4b11_a2ed_ce83481b55e6
   with mwba545ecf_c7d4_4a6c_8c47_9e91f052d5a9 (k120) = 1, mw01c5ceef_57a1_4baa_b2cd_fd39e9588a10 (k120r) = 0.2
109. 121: pSTAT3n-PP2 => STAT3n + PP2
   modifier: pSTAT3n-PP2
   rate = mw7aba6db3_c7ec_4192_bb5e_0ac4b466c1a5 * mw8c85ff7f_6368_4b11_a2ed_ce83481b55e6
   with mw7aba6db3_c7ec_4192_bb5e_0ac4b466c1a5 (k121) = 0.005
110. 122: STAT3n => STAT3c
   modifier: STAT3n
   rate = mw31eb851a_c381_419d_b694_f158b7f5cfb6 * mw960bddeb_e567_46dd_b2f3_ed5e6a5c7972
   with mw31eb851a_c381_419d_b694_f158b7f5cfb6 (k122) = 0.05
111. 124: pEGF-EGFR2-STAT3c + cbl <=> pEGF-EGFR2-STAT3c-cbl
   modifiers: pEGF-EGFR2-STAT3c, cbl, pEGF-EGFR2-STAT3c-cbl
   rate = mwe09b67b9_0d2a_4b82_91ef_5284216beb94 * mw2fd710a6_7fe2_4484_bca6_59c187bade8b * mw19122f7d_f92e_4dc0_922f_6b681db65b0b - mw77a6c207_ff8c_463c_9b4e_8a7d96652b79 * mw548c81c2_c626_4df8_9177_a1a6fc3d4ce8
   with mwe09b67b9_0d2a_4b82_91ef_5284216beb94 (k124) = 0.5, mw77a6c207_ff8c_463c_9b4e_8a7d96652b79 (kr124) = 0.005
112. 125: pEGF-EGFR2-STAT3c-cbl + EPn <=> pEGF-EGFR2-STAT3c-cbl-EPn
   modifiers: pEGF-EGFR2-STAT3c-cbl, EPn, pEGF-EGFR2-STAT3c-cbl-EPn
   rate = mw1df53838_48e5_4331_9084_3790409ad5ff * mw548c81c2_c626_4df8_9177_a1a6fc3d4ce8 * mwb2366216_0b3c_4f28_8303_fec92c68dd57 - mwe4573b2c_5f99_40d0_9f9e_c238caa5ccbe * mw142e6dc4_ec15_459d_a184_6b20be04f08d
   with mw1df53838_48e5_4331_9084_3790409ad5ff (k125) = 5, mwe4573b2c_5f99_40d0_9f9e_c238caa5ccbe (kr125) = 0.1
113. 126: pEGF-EGFR2-STAT3c-cbl-EPn => STAT3c + cbl + EPn
   modifier: pEGF-EGFR2-STAT3c-cbl-EPn
   rate = mw8ed5885f_774e_48a0_9338_fe8cdd512023 * mw142e6dc4_ec15_459d_a184_6b20be04f08d
   with mw8ed5885f_774e_48a0_9338_fe8cdd512023 (k126) = 0.001
114. 127: pEGF-EGFR2-PI3K + cbl <=> pEGF-EGFR2-PI3K-cbl
   modifiers: pEGF-EGFR2-PI3K, cbl, pEGF-EGFR2-PI3K-cbl
   rate = mwa6ef5f75_f152_414d_811c_dd037d4b3ca1 * mw0dc4e5eb_4366_4799_bebc_cfcffe5c06f5 * mw19122f7d_f92e_4dc0_922f_6b681db65b0b - mwee51df1b_3f69_43f8_a1d5_5a8c5d0215f2 * mw2c47ae3f_06d9_40ec_a252_535db0ae5caa
   with mwa6ef5f75_f152_414d_811c_dd037d4b3ca1 (k127) = 0.5, mwee51df1b_3f69_43f8_a1d5_5a8c5d0215f2 (kr127) = 0.005
115. 128: pEGF-EGFR2-PI3K-cbl + EPn <=> pEGF-EGFR2-PI3K-cbl-EPn
   modifiers: pEGF-EGFR2-PI3K-cbl, EPn, pEGF-EGFR2-PI3K-cbl-EPn
   rate = mw2e0b4751_7227_4815_bf6f_fa5e2370b1d3 * mw2c47ae3f_06d9_40ec_a252_535db0ae5caa * mwb2366216_0b3c_4f28_8303_fec92c68dd57 - mwa8eec8e9_74b9_4afc_b6db_1116fe48e858 * mwd32d108b_49c2_4df2_9b67_d6c6b84f54b9
   with mw2e0b4751_7227_4815_bf6f_fa5e2370b1d3 (k128) = 5, mwa8eec8e9_74b9_4afc_b6db_1116fe48e858 (kr128) = 0.1
116. 129: pEGF-EGFR2-PI3K-cbl-EPn => PI3K + EPn
   modifier: pEGF-EGFR2-PI3K-cbl-EPn
   rate = mwc3426c7e_3452_4507_9189_4b83ab147bdd * mwd32d108b_49c2_4df2_9b67_d6c6b84f54b9
   with mwc3426c7e_3452_4507_9189_4b83ab147bdd (k129) = 0.001
117. r123: PIP3 => PIP2
   modifier: PIP3
   rate = mw9cafad09_6002_46e1_8336_bb91c3716d70 * mwd7f41594_8377_4e2e_9528_45d5a82ffdb4
   with mw9cafad09_6002_46e1_8336_bb91c3716d70 (k123) = 17

Rules and equations
- mwa6994523_5d45_4000_af0c_3e94073bf183 = mw16796ffe_4764_4a9f_942e_149f42c1cd28 + mw3d81860d_d786_4fcc_b8bb_64f1a2d7739d